ModelSEED biochemistry: compounds

4-Chloro-[2-(4-Pyridinyl)-1-butenyl]phenol (cpd10739): formula C15H14ClN, charge 0, mass 243.0; SMILES CC/C(=C\c1ccc(Cl)cc1)c1ccncc1; InChIKey AOAIMWZHKDELLZ-ACCUITESSA-N; synonyms 4-[1-[(4-Chlorophenyl)methylene]propyl]pyridine; KEGG C15045
Pregna-5,16,20-triene-3beta,20-diol diacetate (cpd10740): formula C25H34O4, charge 0, mass 398.0; SMILES C=C(OC(C)=O)C1=CC[C@H]2[C@@H]3CC=C4C[C@@H](OC(C)=O)CC[C@]4(C)[C@H]3CC[C@]12C; InChIKey WVWYUFYNHHQVFI-ABVATSDPSA-N; KEGG C15046
11,17-Dimethyl-5alpha-androstane-11beta,17beta-diol (cpd10741): formula C21H36O2, charge 0, mass 320.0; SMILES C[C@]12CCCC[C@@H]1CC[C@@H]1[C@@H]2[C@@](C)(O)C[C@@]2(C)[C@H]1CC[C@]2(C)O; InChIKey AUJYFVLNTWWEIM-NDUYDNQLSA-N; KEGG C15047
7-(Acetyloxy)-3-(3-pyridinyl)-2H-1-benzopyran-2-one (cpd10742): formula C16H11NO4, charge 0, mass 281.0; SMILES CC(=O)Oc1ccc2cc(-c3cccnc3)c(=O)oc2c1; InChIKey XUCYZNVGWPYGKD-UHFFFAOYSA-N; KEGG C15048
2-Butyl-3-(4-hydroxybenzoyl)benzofuran (cpd10743): formula C19H18O3, charge 0, mass 294.0; SMILES CCCCc1oc2ccccc2c1C(=O)c1ccc(O)cc1; InChIKey ZHGKQUXXASLVQQ-UHFFFAOYSA-N; synonyms (2-Butylbenzofuran-3-yl)(4-hydroxyphenyl)ketone; KEGG C15049
4-Ethyl-3-(p-hydroxyphenyl)-2,2-dimethyl-2H-1-benzopyran-7-ol diacetate (cpd10744): formula C23H24O5, charge 0, mass 380.0; SMILES CCC1=C(c2ccc(OC(C)=O)cc2)C(C)(C)Oc2cc(OC(C)=O)ccc21; InChIKey MYPFOICOYSUJOZ-UHFFFAOYSA-N; synonyms 2,2-Dimethyl-3-[4-(acetyloxy)phenyl]-4-ethyl-2H-1-benzopyran-7-ol acetate; KEGG C15050
7-Hydroxy-3-(4-methoxyphenyl)-4-propylcoumarin (cpd10745): formula C19H18O4, charge 0, mass 310.0; SMILES CCCc1c(-c2ccc(OC)cc2)c(=O)oc2cc(O)ccc12; InChIKey FEMYLSRAIUUCNB-UHFFFAOYSA-N; synonyms 7-Hydroxy-3-(4-methoxyphenyl)-4-propyl-2H-1-benzopyran-2-one; KEGG C15051
7-Hydroxy-3-(4-methoxyphenyl)-4-methylcoumarin (cpd10746): formula C17H14O4, charge 0, mass 282.0; SMILES COc1ccc(-c2c(C)c3ccc(O)cc3oc2=O)cc1; InChIKey MJQHCKOMFMGCQG-UHFFFAOYSA-N; synonyms 7-Hydroxy-3-(4-methoxyphenyl)-4-methyl-2H-1-benzopyran-2-one; KEGG C15052
2,2-Dimethyl-3-(4-methoxyphenyl)-4-propyl-2H-1-benzopyran-7-ol acetate (cpd10747): formula C23H26O4, charge 0, mass 366.0; SMILES CCCC1=C(c2ccc(OC)cc2)C(C)(C)Oc2cc(OC(C)=O)ccc21; InChIKey NSETTWBXUXKUOF-UHFFFAOYSA-N; KEGG C15053
2,2-Dimethyl-3-(4-methoxyphenyl)-4-ethyl-2H-1-benzopyran-7-ol (cpd10748): formula C20H22O3, charge 0, mass 310.0; SMILES CC=C1c2ccc(O)cc2OC(C)(C)C1c1ccc(OC)cc1; InChIKey OAUCSKLDUNXWJL-UHFFFAOYSA-N; KEGG C15054
2,2-Dimethyl-3-(4-methoxyphenyl)-4-ethyl-2H-1-benzopyran-7-ol acetate (cpd10749): formula C22H24O4, charge 0, mass 352.0; SMILES CCC1=C(c2ccc(OC)cc2)C(C)(C)Oc2cc(OC(C)=O)ccc21; InChIKey HZTLJZSOMGPVTM-UHFFFAOYSA-N; KEGG C15055
2,2,4-Trimethyl-3-(4-fluorophenyl)-2H-1-benzopyran-7-ol acetate (cpd10750): formula C20H19FO3, charge 0, mass 326.0; SMILES CC(=O)Oc1ccc2c(c1)OC(C)(C)C(c1ccc(F)cc1)=C2C; InChIKey HAPOCDJXLNLUQM-UHFFFAOYSA-N; KEGG C15056
3-Ethoxyandrosta-3,5-dien-17beta-ol propanoate (cpd10751): formula C24H36O3, charge 0, mass 372.0; SMILES CCOC1=CC2=CC[C@H]3[C@@H]4CC[C@H](OC(=O)CC)[C@@]4(C)CC[C@@H]3[C@@]2(C)CC1; InChIKey NULCEDVSYYAIBD-CGRIZKAYSA-N; KEGG C15057
2alpha-Methyl-5alpha-androstane-3beta,17beta-diol (cpd10752): formula C20H34O2, charge 0, mass 306.0; SMILES C[C@@H]1C[C@@]2(C)[C@@H](CC[C@@H]3[C@@H]2CC[C@]2(C)[C@@H](O)CC[C@@H]32)C[C@H]1O; InChIKey GKHMLMUXODLNKN-CWXOLEPKSA-N; KEGG C15058
2,2,4-Trimethyl-3-(4-methoxyphenyl)-2H-1-benzopyran-7-ol acetate (cpd10753): formula C21H22O4, charge 0, mass 338.0; SMILES COc1ccc(C2=C(C)c3ccc(OC(C)=O)cc3OC2(C)C)cc1; InChIKey FBKRESBGJGGEEA-UHFFFAOYSA-N; KEGG C15059
7-Methoxy-2,2,4-trimethyl-3-(4-methoxyphenyl)-2H-1-benzopyran (cpd10754): formula C20H22O3, charge 0, mass 310.0; SMILES COc1ccc(C2=C(C)c3ccc(OC)cc3OC2(C)C)cc1; InChIKey PNVONQDZKVXBHJ-UHFFFAOYSA-N; KEGG C15060
2,2-Dibutyl-3-(4-methoxyphenyl)-4-methyl-2H-1-benzopyran-7-ol acetate (cpd10755): formula C27H34O4, charge 0, mass 422.0; SMILES CCCCC1(CCCC)Oc2cc(OC(C)=O)ccc2C(C)=C1c1ccc(OC)cc1; InChIKey CETLNFWQTHLCEA-UHFFFAOYSA-N; KEGG C15061
17beta-Hydroxy-3-methoxyestra-1,3,5(10)-triene-17-carbonitrile (cpd10756): formula C20H25NO2, charge 0, mass 311.0; SMILES COc1ccc2c(c1)CC[C@@H]1[C@@H]2CC[C@@]2(C)[C@H]1CC[C@@]2(O)C#N; InChIKey JLKBXDGMZFCRPY-SWBPCFCJSA-N; KEGG C15062
3-Methoxy-D-homoestra-1,3,5(10),8,14-pentaen-17abeta-ol (cpd10757): formula C20H24O2, charge 0, mass 296.0; SMILES COc1ccc2c(c1)CCC1=C2CC[C@@]2(C)C1=CCC[C@@H]2O; InChIKey GCSVNNSSUFCOCR-PMACEKPBSA-N; KEGG C15063
17beta-(Hydroxymethyl)androst-4-en-3-one acetate (cpd10758): formula C22H32O3, charge 0, mass 344.0; SMILES CC(=O)OC[C@H]1CC[C@H]2[C@@H]3CC=C4CC(=O)CC[C@]4(C)[C@H]3CC[C@]12C; InChIKey ZILTWWMYVLORJL-UFMPMKONSA-N; KEGG C15064
9-Fluoro-11beta-hydroxy-A-norpregn-3(5)-ene-2,20-dione (cpd10759): formula C20H27FO3, charge 0, mass 334.0; SMILES CC(=O)[C@H]1CC[C@H]2[C@@H]3CC=C4CC(=O)C[C@]4(C)[C@@]3(F)[C@@H](O)C[C@]12C; InChIKey ZNAULNXUTOSGSK-KWQGSUNZSA-N; KEGG C15065
alpha,alpha'-Diethyl-4,4'-bis(2-propynyloxy)stilbene (cpd10760): formula C24H24O2, charge 0, mass 344.0; SMILES C#CCOc1ccc(/C(CC)=C(\CC)c2ccc(OCC#C)cc2)cc1; InChIKey LCTYVHULSYWGNJ-WCWDXBQESA-N; KEGG C15066
4-Chloro-alpha-[4-[2-(diethylamino)ethoxy]phenyl]-alpha- phenylbenzeneethanol (cpd10761): formula C26H31ClNO2, charge 1, mass 424.0; SMILES CC[NH+](CC)CCOc1ccc(C(O)(Cc2ccc(Cl)cc2)c2ccccc2)cc1; InChIKey JGLROVOJKXIJKB-UHFFFAOYSA-O; synonyms 4-Chloro-alpha-[4-[2-(diethylamino)ethoxy]phenyl]-alpha-phenylbenzeneethanol; KEGG C15067
17beta-Hydroxy-4-oxa-5alpha-androst-1-en-3-one acetate (cpd10762): formula C20H28O4, charge 0, mass 332.0; SMILES CC(=O)O[C@H]1CC[C@H]2[C@@H]3CC[C@H]4OC(=O)C=C[C@]4(C)[C@H]3CC[C@]12C; InChIKey NJHXENDODLZLSB-SHUFMVBLSA-N; KEGG C15068
4,4'-(Butane-1,1-diyl)diphenol (cpd10763): formula C16H18O2, charge 0, mass 242.0; SMILES CCCC(c1ccc(O)cc1)c1ccc(O)cc1; InChIKey GXDIDDARPBFKNG-UHFFFAOYSA-N; synonyms 1,1-Bis(4-hydroxyphenyl)butane; KEGG C15069
17beta-Hydroxy-1,17-dimethylestr-5(10)-en-3-one (cpd10764): formula C20H30O2, charge 0, mass 302.0; SMILES CC1CC(=O)CC2=C1[C@H]1CC[C@@]3(C)[C@@H](CC[C@]3(C)O)[C@@H]1CC2; InChIKey LNILKVZKBQKVRH-HCHYHSJESA-N; KEGG C15070
6beta-Fluoro-5alpha-hydroxypregnane-3,20-dione (cpd10765): formula C21H31FO3, charge 0, mass 350.0; SMILES CC(=O)[C@H]1CC[C@H]2[C@@H]3C[C@@H](F)[C@@]4(O)CC(=O)CC[C@]4(C)[C@H]3CC[C@]12C; InChIKey QGTYZUYXCSOOSC-RENSIRAGSA-N; KEGG C15071
6beta,19-Epoxy-17beta-hydroxyandrost-4-en-3-one (cpd10766): formula C19H26O3, charge 0, mass 302.0; SMILES C[C@]12CC[C@H]3[C@@H](C[C@H]4OC[C@@]35CCC(=O)C=C45)[C@@H]1CC[C@@H]2O; InChIKey JGXKJMMMNKXSBZ-DTQPDNRZSA-N; KEGG C15072
17alpha-Chloroethynylestradiol (cpd10767): formula C20H23ClO2, charge 0, mass 330.0; SMILES C[C@]12CC[C@@H]3c4ccc(O)cc4CC[C@H]3[C@@H]1CC[C@@]2(O)C#CCl; InChIKey RGENIWJSHAAOMP-SWBPCFCJSA-N; synonyms 21-Chloro-19-nor-17alpha-pregna-1,3,5(10)-trien-20-yne-3,17-diol; KEGG C15073
16alpha-Fluoro-17alpha-hydroxyandrost-4-en-3-one (cpd10768): formula C19H27FO2, charge 0, mass 306.0; SMILES C[C@]12CC[C@H]3[C@@H](CC=C4CC(=O)CC[C@@]43C)[C@@H]1C[C@@H](F)[C@H]2O; InChIKey OMGLQCKCPDVISR-IAMXYGRLSA-N; KEGG C15074
3-Fluoro-1-(4-hydroxyphenyl)-1-propanone (cpd10769): formula C9H9FO2, charge 0, mass 168.0; SMILES O=C(CCF)c1ccc(O)cc1; InChIKey LDIFLNKCBMJTKX-UHFFFAOYSA-N; KEGG C15075
5,6,7,4'-Tetramethoxyisoflavone (cpd10770): formula C19H18O6, charge 0, mass 342.0; SMILES COc1ccc(-c2coc3cc(OC)c(OC)c(OC)c3c2=O)cc1; InChIKey OVIIKCVNNUKDMQ-UHFFFAOYSA-N; synonyms 3-(4-Methoxyphenyl)-5,6,7-trimethoxy-4H-1-benzopyran-4-one; KEGG C15076
3-(Phenylsulfonyl)acrylophenone (cpd10771): formula C15H12O3S, charge 0, mass 272.0; SMILES O=C(/C=C/S(=O)(=O)c1ccccc1)c1ccccc1; InChIKey KPWYLVJFIPLFCW-VAWYXSNFSA-N; synonyms 1-Phenyl-3-(phenylsulfonyl)-2-propen-1-one; KEGG C15077
3-Methoxyestra-1,3,5(10)-trien-16-oximino-17-one (cpd10772): formula C19H23NO3, charge 0, mass 313.0; SMILES COc1ccc2c(c1)CC[C@@H]1[C@@H]2CC[C@]2(C)C(=O)/C(=N/O)C[C@@H]12; InChIKey CZHINTJOYWQKED-JQQXAHOJSA-N; synonyms 3-Methoxyestra-1,3,5(10)-triene-16,17-dione 16-oxime; KEGG C15078
9-Fluoro-11beta-hydroxypregna-4,16-diene-3,20-dione (cpd10773): formula C21H27FO3, charge 0, mass 346.0; SMILES CC(=O)C1=CC[C@H]2[C@@H]3CC=C4CC(=O)CC[C@]4(C)[C@@]3(F)[C@@H](O)C[C@]12C; InChIKey LOMGXDAIOHJCHP-OLGWUGKESA-N; KEGG C15079
4-Benzyloxy-2'-hydroxy-3',4',5',6'-tetramethoxychalcone (cpd10774): formula C26H26O7, charge 0, mass 450.0; SMILES COc1c(O)c(C(=O)/C=C/c2ccc(OCc3ccccc3)cc2)c(OC)c(OC)c1OC; InChIKey JDAWPQNOYYGXEG-NTCAYCPXSA-N; KEGG C15080
trans-1,3,4,6,7,11b-Hexahydro-9-methoxy-2H-benzo[a]quinolizine-3- carboxylic acid ethyl ester (cpd10775): formula C17H24NO3, charge 1, mass 289.0; SMILES CCOC(=O)[C@H]1CC[C@H]2c3ccc(OC)cc3CC[NH+]2C1; InChIKey GVIQKSWGRJBTDB-BBRMVZONSA-O; synonyms trans-1,3,4,6,7,11b-Hexahydro-9-methoxy-2H-benzo[a]quinolizine-3-carboxylic acid ethyl ester; KEGG C15081
4-(1-Ethyl-2-phenylbutyl)phenol (cpd10776): formula C18H22O, charge 0, mass 254.0; SMILES CCC(c1ccccc1)C(CC)c1ccc(O)cc1; InChIKey DCPFFPJQACSWPX-UHFFFAOYSA-N; KEGG C15082
1-Chloro-2-[1-(4-chlorophenyl)ethenyl]benzene (cpd10777): formula C14H10Cl2, charge 0, mass 248.0; SMILES C=C(c1ccc(Cl)cc1)c1ccccc1Cl; InChIKey BGXXQIDDCWYHIL-UHFFFAOYSA-N; KEGG C15083
2,3-Diphenyl-3-(2-pyridinyl)acrylonitrile (cpd10778): formula C20H14N2, charge 0, mass 282.0; SMILES N#C/C(=C(\c1ccccc1)c1ccccn1)c1ccccc1; InChIKey BPTNSIACWODWNA-ZZEZOPTASA-N; KEGG C15084
17-Methyl-18-norandrosta-4,13(17)-dien-3-one (cpd10779): formula C19H26O, charge 0, mass 270.0; SMILES CC1=C2CC[C@H]3[C@@H](CC=C4CC(=O)CC[C@@]43C)[C@@H]2CC1; InChIKey RCTWTOHRMXWYKX-XWSJACJDSA-N; KEGG C15085
3-Allyloxyestra-1,3,5(10),7-tetraene-16,17-dione dioxime (cpd10780): formula C21H24N2O3, charge 0, mass 352.0; SMILES C=CCOc1ccc2c(c1)CC=C1[C@@H]2CC[C@]2(C)C(=N/O)/C(=N/O)C[C@@H]12; InChIKey LHJLDYOKYNLKHZ-UBPZBWGCSA-N; KEGG C15086
3-Hydroxyestra-1,3,5(10),7-tetraene-16,17-dione 16-oxime (cpd10781): formula C18H19NO3, charge 0, mass 297.0; SMILES C[C@]12CC[C@H]3C(=CCc4cc(O)ccc43)[C@@H]1C/C(=N\O)C2=O; InChIKey MEBIIZZKMNMOCQ-LDKZRRNGSA-N; KEGG C15087
4-Fluorotestosterone propionate (cpd10782): formula C22H31FO3, charge 0, mass 362.0; SMILES CCC(=O)O[C@H]1CC[C@H]2[C@@H]3CCC4=C(F)C(=O)CC[C@]4(C)[C@H]3CC[C@]12C; InChIKey LUKFSWINVWQMNF-DXODLALXSA-N; synonyms 4-Fluoro-17beta-hydroxyandrost-4-en-3-one propionate; KEGG C15088
1,6-Dihydro-1-(3-methoxyphenethyl)-6-oxonicotinic acid (cpd10783): formula C15H14NO4, charge -1, mass 272.0; SMILES COc1cccc(CCn2cc(C(=O)[O-])ccc2=O)c1; InChIKey DUZPHOXXWYWLFE-UHFFFAOYSA-M; KEGG C15089
17-Hydroxy-3-oxo-17alpha-pregna-1,4-diene-21-carboxylic acid, gamma-lactone (cpd10784): formula C22H28O3, charge 0, mass 340.0; SMILES C[C@]12C=CC(=O)C=C1CC[C@@H]1[C@@H]2CC[C@@]2(C)[C@H]1CC[C@@]21CCC(=O)O1; InChIKey XFDFDWJXWMKQGW-WNHSNXHDSA-N; KEGG C15090
9-Fluoro-17beta-hydroxy-6alpha,17-dimethylandrost-4-ene-3,11-dione (cpd10785): formula C21H29FO3, charge 0, mass 348.0; SMILES C[C@H]1C[C@H]2[C@@H]3CC[C@](C)(O)[C@@]3(C)CC(=O)[C@]2(F)[C@@]2(C)CCC(=O)C=C12; InChIKey ROEQORMRPIEYSE-FXZCQDAKSA-N; KEGG C15091
9-Fluoro-11beta,17beta-dihydroxy-16alpha-methylandrosta-1,4-dien-3- one (cpd10786): formula C20H27FO3, charge 0, mass 334.0; SMILES C[C@@H]1C[C@H]2[C@@H]3CC=C4CC(=O)C=C[C@]4(C)[C@@]3(F)[C@@H](O)C[C@]2(C)[C@H]1O; InChIKey UJHOYCXCMRSKAN-NBLXTBOZSA-N; synonyms 9-Fluoro-11beta,17beta-dihydroxy-16alpha-methylandrosta-1,4-dien-3-one; KEGG C15092
3beta-Fluoroandrost-5-en-17beta-ol (cpd10787): formula C19H29FO, charge 0, mass 292.0; SMILES C[C@]12CC[C@H]3[C@@H](CC=C4C[C@@H](F)CC[C@@]43C)[C@@H]1CC[C@@H]2O; InChIKey KJOGOLSOEXXZDR-LOVVWNRFSA-N; KEGG C15093
GYKI 52895 (cpd10788): formula C17H17N3O2, charge 0, mass 295.0; SMILES CC1Cc2cc3c(cc2C(c2ccc(N)cc2)=NN1)OCO3; InChIKey AQTITSBNGSVQNZ-UHFFFAOYSA-N; synonyms 4-(8,9-Dihydro-8-methyl-7H-1,3-dioxolo[4,5-h][2,3]benzodiazepin-5- yl)benzenamine; 4-(8,9-Dihydro-8-methyl-7H-1,3-dioxolo[4,5-h][2,3]benzodiazepin-5-yl)benzenamine; KEGG C15094